Reaction: H2O + cis-Homo(3)-aconitate <-> Homo(3)-isocitrate (SABIO-RK)

Methanocaldococcus jannaschii: homoaconitate hydratase (EC 4.2.1.36).
  - H2O + cis-Homo(3)-aconitate => Homo(3)-isocitrate; rate law Michaelis-Menten; recombinant; pH 8.5, 60 °C; Vmax 7.833e-05 ± 5e-06 mol s^-1 g^-1, Km(cis-Homo(3)-aconitate) 4.6e-05 ± 9e-06 M, concentration(unknown compound) 0.01 mg/ml, kcat/Km(cis-Homo(3)-aconitate) 1.1e+05 M^-1 s^-1, kcat 5.1 s^-1